Compound: 3-[(4R)-4-Hydroxycyclohexa-1,5-dien-1-yl]-2-oxopropanoate
KEGG compound C20953

## Properties
- Formula: C9H10O4
- Exact mass: 182.0579
- Mol weight: 182.17

## Reactions
- Prephenate <=> 3-[(4R)-4-Hydroxycyclohexa-1,5-dien-1-yl]-2-oxopropanoate + CO2 (R10934, EC 4.1.1.100)
- 3-[(4R)-4-Hydroxycyclohexa-1,5-dien-1-yl]-2-oxopropanoate <=> 3-[(1E,4R)-4-Hydroxycyclohex-2-en-1-ylidene]-2-oxopropanoate (R11065, EC 5.3.3.19)

## Pathways
- Biosynthesis of various antibiotics (map00998)
- Metabolic pathways (map01100)
- Biosynthesis of secondary metabolites (map01110)

## Modules
- Bacilysin biosynthesis, prephenate => bacilysin (M00787)

## Cross-references
- PubChem: 254741414
